# USF1 upstream stimulatory factor complex
Organism: Homo sapiens
Complex Portal accession: CPX-3082
Also called: USF1 major late transcription factor complex
Assembly: Homodimer

Ubiquitous upstream stimulatory factor transcription factor that binds to a symmetrical DNA sequence (E-boxes) (5'-CACGTG-3') that is found in a variety of viral and cellular promoters.

Gene Ontology: RNA polymerase II regulatory region sequence-specific DNA binding (GO:0000977); regulation of transcription from RNA polymerase II promoter (GO:0006357); upstream stimulatory factor complex (GO:1990378); sequence-specific DNA binding RNA polymerase II transcription factor activity (GO:0000981)

Components:
- USF1 (Upstream stimulatory factor 1, UniProt P22415), 2 copies

Disease: Combined hyperlipidemia [Orphanet:79211]: A disorder characterized by a variable pattern of elevated levels of serum total cholesterol, triglycerides or both. It is observed in a percentage of individuals with premature coronary heart disease.
Evidence: physical interaction evidence used in manual assertion (ECO:0000353); intact:EBI-9515320